Pathway figure: The IRAK Homolog Pelle Is the Functional Counterpart of IKB Kinase in the Drosophila Toll Pathway
Paper: The IRAK Homolog Pelle Is the Functional Counterpart of IκB Kinase in the Drosophila Toll Pathway. Jessica Daigneault, et al. PLoS One. 2013;8(9):e75150. PMC3781037, F4

Caption: Upon binding activated (processed) Spätzle, Toll dimerizes. The resulting conformational change allows the Toll TIR domain to bind to the TIR domain of the adaptor protein MyD88. (For simplicity, interactions and downstream events are shown for only one monomer of a dimeric Toll receptor). MyD88 brings along with it the adaptor protein Tube, an association mediated by a death domain in each protein. The bivalent Tube death domain then binds the death domain of Pelle, recruiting the inactive protein kinase into the signaling complex. Within the complex, Pelle undergoes autoactivation via autophosphorylation. Pelle then interacts with Dorsal-bound Cactus, an interaction enhanced by the binding of Dorsal to both Tube and Pelle. Pelle phosphorylates Cactus, triggering recognition by the Slimb βTrCP and subsequent ubiquitination and proteasome mediated degradation. Pelle likely also phosphorylates Dorsal, enhancing its gene regulatory activity upon release from Cactus, and Tube, initiating negative feedback regulation on Toll signaling.
